calcipotriene
Rattus norvegicus, Comparative Toxicogenomics Database, MeSH C055085

Interactions in context:
- calcipotriene inhibits the reaction [TGFB1 protein binds to RUNX1 protein binds to CBFB protein] (PMID 39214171)
- calcipotriene inhibits the reaction [TGFB1 protein results in increased expression of COL1A1 mRNA] (PMID 39214171)
- calcipotriene inhibits the reaction [TGFB1 protein results in increased expression of COL1A2 mRNA] (PMID 39214171)
- calcipotriene inhibits the reaction [TGFB1 protein binds to RUNX1 protein binds to SMAD3 protein modified form] (PMID 39214171)
- calcipotriene inhibits the reaction [TGFB1 protein results in increased expression of RUNX1 protein] (PMID 39214171)
